MNXR180418: (18:1) Desaturase

Reaction: NADH + octadecanoate + O2 = octadecenoate + NAD(+) + 2 H2O
Not balanced or not checked.
Compounds:
- NADH (MNXM10; chebi:57945), C21H27N7O14P2, charge -2, SMILES NC(=O)C1=CN([C@@H]2O[C@H](COP(=O)([O-])OP(=O)([O-])OC[C@H]3O[C@@H](N4C=NC5=C4N=CN=C5N)[C@H](O)[C@@H]3O)[C@@H](O)[C@H]2O)C=CC1
- octadecanoate (MNXM236; chebi:25629), C18H35O2, charge -1, SMILES CCCCCCCCCCCCCCCCCC(=O)[O-]
- O2 (MNXM735438; chebi:15379), O2, charge 0, SMILES O=O
- octadecenoate (MNXM65309; chebi:78049), CO2*, charge -1, SMILES [*]C(=O)[O-]
- NAD(+) (MNXM8; chebi:57540), C21H26N7O14P2, charge -1, SMILES NC(=O)C1=CC=C[N+]([C@@H]2O[C@H](COP(=O)([O-])OP(=O)([O-])OC[C@H]3O[C@@H](N4C=NC5=C4N=CN=C5N)[C@H](O)[C@@H]3O)[C@@H](O)[C@H]2O)=C1
- H2O (WATER; mnx:WATER), H2O, charge 0, SMILES [H]O[H]
EC numbers: 1.14.99.-

The same reaction in each source database:
- ModelSEED rxn33907 ((18:1) Desaturase; JM_Cre_192): NADH + O2 + H+ + ocdca = 2 H2O + NAD + octadecenoate
